Reaction: H(+) (MNXM1) [side 1] + 2(alpha-D-Mannosyl)-D-glycerate (MNXM730319) [side 2] + phosphoenolpyruvate (MNXM73) [side 1] = pyruvate (MNXM23) [side 1] + 2(alpha-D-Mannosyl-6-phosphate)-D-glycerate (MNXM734566) [side 1]
Mass and charge balanced. Transport between compartments.

The same reaction in each source database:
- BiGG: 2(alpha-D-Mannosyl-6-phosphate)-D-glycerate [cytosol] + Pyruvate [cytosol] = Phosphoenolpyruvate [cytosol] + 2(alpha-D-Mannosyl)-D-glycerate [periplasm]

Names: 2-O-alpha-mannosyl-D-glycerate transport via PEP:Pyr PTS (periplasm)

Source identifiers: BiGG MANGLYCptspp
MetaNetX MNXR145530
